Causal activity model. Organism: Homo sapiens.

1. peroxidase inhibitor activity, enabled by CP [sequence similarity: GO_REF:0000024]
   input: MPO [GO_REF:0000024]
   occurs in: extracellular region [PMID 16150804]
   part of: cellular oxidant detoxification [GO_REF:0000024]
   directly negatively regulates (-) step 2 (MPO peroxidase activity) [sequence similarity: GO_REF:0000024]
2. peroxidase activity, enabled by MPO [direct assay: PMID 22131345]
   hydrogen peroxide + chloride => water + hypochlorous acid [PMID 22131345]
   occurs in: neutrophil extracellular trap (part of neutrophil) [PMID 22131345]
   part of: neutrophil-mediated killing of symbiont cell [PMID 22131345]

Gene products: CP, MPO

Model: Ceruloplasmin (CP) is an inhibitor of myeloperoxidase (MPO) (Human).